Olfr1138 (MGI:MGI:3030972)
Organism: Mus musculus
Type: Gene Ontology causal activity model

Annotated activities:
- Or5w15 acts causally upstream of or within G protein-coupled receptor signaling pathway [PMID 14611657]
- Or5w15 acts causally upstream of or within sensory perception of smell [PMID 14611657]
- Or5w15 has olfactory receptor activity [PMID 14611657]
Other statements:
- Or5w15 (located in membrane) [PMID 14611657]